Organism: Bacillus subtilis 168
Source: CoryneRegNet 7

Targets (1):
Operon starting at BSU_11650
  - tenA (BSU_11650), thiaminase II: experimental (DBTBS), PMID 1898926

Regulon: tenI regulon
Regulator gene: BSU_11660, thiazole tautomerase
